COL5A1 (Homo sapiens): relations recorded in Comparative Toxicogenomics Database
This database curates links between chemicals and genes. Its gene-to-gene pairs are inferred by rule, often only because both genes are linked to the same chemical, so the cited papers may not show a direct effect.

COL5A1 has its expression controlled by ABCB4; NOG [PMID 27188386]; TGFB1 [PMID 30165855].
COL5A1 has its state changed by AGL [PMID 24700805, 24802182]; AHR [PMID 8738555, 24802182]; AQP7 [PMID 11972053, 32406909]; AQP9 [PMID 11972053, 19341753, 32406909]; AS3MT [PMID 28537708, 32406909]; CTSL [PMID 23968587, 32406909]; DEK [PMID 24802182, 28558019]; ESR1 [PMID 24802182, 31520823]; FAM66C [PMID 24802182, 34418280]; FGF21 [PMID 15902306, 24802182]; G3BP1 [PMID 24802182, 35945655]; GSTO1 [PMID 16930657, 32406909]; HNF1B [PMID 24802182, 32623698]; IGF1 [PMID 24802182, 29330302]; INS [PMID 3511099, 7956951, 8725009, 8895337, 9589670, 11162573 and 20 more]; KCND2 [PMID 24802182, 34418280]; LPL [PMID 20628023, 24802182]; MIR23B [PMID 24802182, 34418280]; NAT2 [PMID 24802182]; NR0B2 [PMID 22062806, 24802182]; NR1I2 [PMID 24204015, 24802182, 26616219]; NUPR1 [PMID 16822955, 24802182]; PKM [PMID 22574221, 24802182]; PNP [PMID 12928150, 19248796, 32406909]; PON2 [PMID 16185677, 24802182].
COL5A1 has its state changed by PPARA [PMID 20404010, 24802182]; PPARG [PMID 24802182, 32623698]; RBP4 [PMID 24802182, 31228551]; RETN [PMID 14671216, 24802182]; RNASEL [PMID 24651439, 24802182]; SGK2 [PMID 24204015, 24802182]; SLC2A1 [PMID 21265952, 23615963, 24802182]; SLC5A1 [PMID 23927891, 24802182]; SLCO1B1 [PMID 16479312, 32406909]; TNF [PMID 7956951, 20943792, 24802182]; YWHAZ [PMID 24802182, 35945655].
COL5A1 is affected by 17alpha-ethynylestradiol [PMID 12075121, 12655037, 17942748, 18936297]; 17beta-estradiol [PMID 19167446, 30165855]; 2,2',4,4'-Tetrabromodiphenyl ether [PMID 31675489]; 2,3,7,8-tetrachlorodibenzodioxine [PMID 16962184, 20702594, 26377647, 34747641, 36370075]; 2,4,6-tribromophenol [PMID 31675489]; 2,4-dibromophenyl 2,4,6-tribromophenyl ether [PMID 31675489]; 2-methylcholine [PMID 21179406]; 3,3',5,5'-tetrabromobisphenol A [PMID 31675489]; 4,4'-sulfonyldiphenol [PMID 25912373]; 4-phenylbutyric acid [PMID 14583596]; Aflatoxin B2 alpha [PMID 30157460]; Arsenic [PMID 25304211]; Bisphenol B [PMID 34186270]; CGP 52608 [PMID 28238834]; Copper [PMID 24690739]; Enterolactone [PMID 19167446]; Glucose [PMID 24802182]; N(alpha)-methyl-L-tryptophan [PMID 31054353]; Resveratrol [PMID 19167446]; Vanadium [PMID 19000753]; Y-27632 [PMID 30682444]; aflatoxin B1 [PMID 30157460]; all-trans-retinoic acid [PMID 21934132]; amphotericin B [PMID 28534445]; aristolochic acid A [PMID 33212167].
COL5A1 is affected by arsenite(3-) [PMID 23974009, 32406909]; atrazine [PMID 22378314]; benzo[a]pyrene [PMID 27901495, 30157460]; benzo[e]pyrene [PMID 30157460]; beta-naphthoflavone [PMID 32858204]; bis(2-ethylhexyl) phthalate [PMID 31163220]; bisphenol A [PMID 25594700, 25912373, 30816183, 31601247, 31675489, 34186270 and 1 more]; bisphenol F [PMID 34186270]; cadmium atom [PMID 29741670, 37325564]; cadmium dichloride [PMID 24527689]; cisplatin [PMID 27392435]; copper(II) oxide [PMID 22077320]; crocidolite asbestos [PMID 18687144]; cyclosporin A [PMID 20106945, 34681664]; cytarabine [PMID 21198554]; decabromodiphenyl ether [PMID 31675489]; deoxynivalenol [PMID 31863870]; dexamethasone [PMID 14618091, 20032058, 25047013, 34464682]; disulfiram [PMID 24690739]; dorsomorphin [PMID 27188386]; doxorubicin [PMID 29803840]; entinostat [PMID 27188386]; fulvestrant [PMID 31601247]; isotretinoin [PMID 20436886]; methapyrilene [PMID 30157460].
COL5A1 is affected by methyl methanesulfonate [PMID 23649840]; methylmercury chloride [PMID 26272509]; ozone [PMID 23033980]; paracetamol [PMID 29067470]; paraquat [PMID 34681664]; perfluorooctanoic acid [PMID 19162173, 36326898]; potassium chromate [PMID 22714537]; potassium dichromate [PMID 23718831]; propanal [PMID 26079696]; sodium arsenite [PMID 31170414, 34032870]; succimer [PMID 26378955]; sulforaphane [PMID 31838189]; tert-butyl hydroperoxide [PMID 15336504]; testosterone enanthate [PMID 17440010]; thapsigargin [PMID 22378314, 29453283]; trichostatin A [PMID 24935251, 26272509, 27188386]; triclosan [PMID 30510588, 34681664]; tunicamycin [PMID 29453283]; valproic acid [PMID 23179753, 24383497, 24935251, 26272509, 27188386, 28001369 and 1 more]; zoledronic acid [PMID 28871336].
COL5A1 is in a complex with G3BP1; RORA.